IMP biosynthesis via salvage pathway in Bacillus subtilis (strain 168)

Class: Purine metabolism

Sub-pathway: IMP from hypoxanthine
Step 1 of 1: Hypoxanthine-guanine phosphoribosyltransferase, gene hprT (BSU00680), UniProt P37472, EC 2.4.2.8
  hypoxanthine + 5-phospho-alpha-D-ribose 1-diphosphate => IMP + diphosphate [RHEA:17973]
  guanine + 5-phospho-alpha-D-ribose 1-diphosphate => GMP + diphosphate [RHEA:25424]
  Cofactors: Mg(2+)
  Location: Cytoplasm
  Evidence for the pathway: by similarity
